Plasma estradiol, increased leads to Increased, uterine weight
Key event relationship 3746, AOP-Wiki
Upstream event: Plasma estradiol, increased
Downstream event: Increased, uterine weight

Taxa (evidence): mammals (moderate)
Life stages: Adult, reproductively mature (moderate)
Sex: Female (high)

Part of:
- Activation, estrogen receptor alpha leads to increased uterine weight via earlier proliferation of cells of the uterine lining (AOP 637)

Description:
Estradiol (E2) is a key signalling estrogen hormone in the hypothalamic–pituitary-gonadal (HPG) axis in the estrus cycle of female rodents and some other vertebrates.
The estrus cycle is a coordinated series of changes that results in fertility in rodents through hormone signaling, including Progesterone, Estradiol, Luteinizing Hormone, and Follicle-Stimulating Hormone, in order to progress through metestrus, diestrus, proestrus, and estrous phases over a period of 4-5 days in rodents, inducing changes in changes to the uterus and vagina (for review see Miller and Takahashi 2014; Swift et al. 2024). In proestrus, increased estradiol levels occur, and physiological changes include ovarian follicle development and the thickening of the uterine wall in preparation for potential pregnancy. Thickening of the uterine wall is caused by proliferation of cells, particularly endometrial epithelial (lining) cells (Nicklaus et al. 2007), causing an increase in uterine weight. In estrus, a surge in luteinizing hormone levels occur, and ovulation of the mature egg. Metestrus is a short transition between estrus and diestrus, features an increase in progesterone levels, and development of the corpus luteum begins in preparation for pregnancy. Diestrus includes continued high levels of progesterone and further development of the corpus luteum; if pregnancy does not occur the corpus luteum regresses and resetting of the cycle occurs.
Increased uterine weight shows that reproductive maturity has occurred because of the association with phases of the estrus cycle, and as an indicator of an adverse outcome when puberty occurs at an earlier or later age than in normal development. Increased estradiol leads to an adverse outcome of puberty occurring at an earlier age than in normal development.

Evidence collection:
This Key Event Relationship was part of an Environmental Protection Agency effort to develop AOPs that establish scientifically supported causal linkages between alternative endpoints measured using new approach methodologies (NAMs) and guideline apical endpoints measured in Tier 1 and Tier 2 test guidelines (U.S. EPA, 2025) employed by the Endocrine Disruptor Screening Program (EDSP). A series of key events that represent significant, measurable, milestones connecting molecular initiation to apical endpoints indicative of adversity were identified based on scientific review articles and empirical studies. Additionally, scientific evidence supporting the causal relationships between each pair of key events was assembled and evaluated. The present effort focused primarily on empirical studies with laboratory rodents and other mammals.
Empirical studies are focused on increased plasma estradiol and resulting prolonged estrus cycle, in support of development of AOP 637.
Authors of KER 3746 did a further evaluation of published peer-reviewed literature to provide additional evidence in support of the key event relationship. The literature used to support this KER began with the test guidelines and followed to primary, secondary, and/or tertiary works concerning the relevant underlying biology. In addition, search engines were used to target journal articles with term ‘Estradiol’ and ‘Increased uterine weight’ to locate representative empirical studies that support the key event relationship.
Following initial human effort in AOP development, artificial Intelligence (AI)-assisted literature search and synthesis, using EPA-AI GPT5, was used to identify additional literature, and draft Uncertainties and Inconsistencies content of this KER page. Additionally, EPA-AI GPT5 was also used to check for additional text improvement in other sections. All content generated through this process were reviewed and verified by the KER author against literature sources, prior to inclusion.

Biological plausibility:
Increased plasma estradiol leading to increased uterine weight is an established mechanism for onset of estrus cycling from reproductive maturation. Increased plasma estradiol and the timing of increased uterine weight as an adverse outcome have been studied in laboratory mammals by addition of various forms of estradiol (e.g. 17beta-estradiol, ethynyl estradiol; Laws et al. 2000) and toxicants (Li et al. 2008; Bo et al. 2022; Zhou et al. 2023). Studies involving doses of laboratory mammals with various forms of estradiol (e.g. 17beta-estradiol, ethynyl estradiol) are supportive of the mechanism of increases in exposure to estradiol compounds causing increased uterine weight at an earlier age.

Empirical evidence:
Species | Duration | Dose | Increased plasma estradiol? | Increased uterine weight? | Summary | Citation
Rats (Rattus norvegicus) | GD 0 to PND 56 | 1, 5 mg/kg bw cadmium chloride | yes | yes | Female rats exposed to cadmium chloride had offspring with statistically increased plasma estradiol leading to statistically significant increased uterine weight/body weight ratios at all doses. | Li et al. (2018)
Rats (Rattus norvegicus) | 3 days | 0.005 mg/kg bw 17-β-estradiol for 3 days or 0.01,0.1 mg/kg bw ethynyl estradiol for 3 days | yes | yes | Female rats exposed to estrogen compounds led to statistically significant increased uterine weight at all doses for both compounds. | Laws et al. (2000)
Mice (Mus muculus) | 14 days | High fat diet | yes | yes | Female mice fed high fat diet had statistically significant increased plasma estradiol leading to statistically significant increased uterine weight. | Bo et al. (2022)
Mice (Mus muculus) | 20 days | 2 ug/g bw leptin daily | yes | yes | Female mice injected with leptin had statistically significant increased plasma estradiol leading to significant increased uterine weight. | Zhou et al. (2023)

Uncertainties and inconsistencies:
- Temporal alignment and biphasic uterine response
- In laboratory rodents, the uterus exhibits an early increase in weight from water imbibition followed by growth, so the observed magnitude depends strongly on necropsy timing (OECD 2007).
- In laboratory mice, genomic and histological data also show biphasic early/late uterine responses to estradiol over 0.5–24 h, reinforcing that sampling windows can capture different biological events, with initial response within the first hour including water imbibition, with subsequent response up to 24 hours later including development of tissue layers (Hewitt et al. 2005).
- Empirically, some estrogens statistically increase uterine weight in laboratory rats at 6 hours but not 24 hours after the last dose, creating apparent inconsistencies based on when necropsy occurs (Laws et al. 2000).
- Route of exposure and kinetic differences
- Method of administered dose (i.e. subcutaneous vs. oral routes) can yield different magnitude of uterotrophic responses in laboratory rats, with greater uterine weight gain in animals exposed via subcutaneous injection than those animals exposed via oral gavage in Laws et al. (2000) for 4-tert-octylphenol (200-400 mg/kg body weight) and bisphenol A (200 mg/kg body weight), but greater uterine weight gain in animals exposed via oral gavage than those animals exposed via subcutanious injection for methoxychlor (50 mg/kg body weight) or 4-nonylphenol (50-200 mg/kg body weight) in Laws et al. (2000).
- Strain effects
- Some laboratory rodent strains are less responsive to administered doses. OECD (2007) recommends use of commonly used laboratory rodent strains (i.e. Sprague-Dawley and Wistar strains of rats) with demonstrated uterotrophic responses.
- Cross-talk and hormone confounding effects.
- Estrogen receptor alpha is a nuclear receptor, and cross-talk signalling to other nuclear receptors can trigger additional gene expression pathways and mechanisms. Reproductive maturation is influenced by a variety of hormones (i.e. progesterone), with uterine weight gain not exclusively caused by increased estradiol in laboratory mice (Hewitt et al. 2025).
- Effects of phytoestrogens
- A low phytoestrogen diet is recommended, as high levels of phytoestrogens in diet have been shown to have confounding effects in empirical studies of laboratory rodents due to estrogenic effects (OECD 2007).

Taxonomic applicability:
Life Stage: Applies to adult, reproductively mature.
Sex: Applies to females as specific to uterus.
Taxonomic: Primarily studied in laboratory rodents. Plausible for mammals and marsupials that have uteri.

References:
Bo T, Liu M, Tang L, Lv J, Wen J, Wang D. 2022. Effects of High-Fat Diet During Childhood on Precocious Puberty and Gut Microbiota in Mice. Frontiers in Microbiology 13: 930747.
Hewitt SC, Harrell JC, Korach KS. Lessons in estrogen biology from knockout and transgenic animals. Annu Rev Physiol. 2005;67:285-308.
Laws SC, Carey SA, Ferrell JM, Bodman GJ, Cooper RL. 2000. Estrogenic activity of octylphenol, nonylphenol, bisphenol A and methoxychlor in rats. Toxicological Sciences 54(1):154-167.
Li Z, Li T, Leng Y, Chen S, Liu Q, Feng J, Chen H, Huang Y, Zhang Q. 2018. Hormonal changes and folliculogenesis in female offspring of rats exposed to cadmium during gestation and lactation. Environmental Pollution 238: 336-347.
Miller, B.H. and Takahashi, J.S. 2014. Central circadian control of female reproductive function. Frontiers in Endocrinology 4(1): 195.
Niklaus AL, Aubuchon M, Zapantis G, Li P, Qian H, Isaac B, Kim MY, Adel G, Pollard JW, Santoro NF. 2007. Assessment of the proliferative status of epithelial cell types in the endometrium of young and menopausal transition women. Human Reproduction 22(6): 1778-1788.
Organisation for Economic Co-operation and Development. 2007. Test No. 440: Uterotrophic Bioassay in Rodents: A short-term screening test for oestrogenic properties, OECD Guidelines for the Testing of Chemicals, Section 4, OECD Publishing, Paris. https://ntp.niehs.nih.gov/sites/default/files/iccvam/suppdocs/feddocs/oecd/oecdtg440.pdf (retrieved 6 May2026).
Swift, K.M., Gary, N.C., and Urbanczyk, P.J. 2024. On the basis of sex and sleep: the influence of the estrous cycle and sex on sleep-wake behavior. Frontiers in Neuroscience 18:1426189.
U.S. Environmental Protection Agency. 2025. EDSP Test Guidelines and Guidance Document. https://www.epa.gov/test-guidelines-pesticides-and-toxic-substances/edsp-test-guidelines-and-guidance-document (retrieved 25 July 2025).
Zhou L, Ren Y, Li D, Zhou W, Li C, Wang Q, Yang X. 2023. Timosaponin AIII attenuates precocious puberty in mice through downregulating the hypothalamic-pituitary-gonadal axis. Acta Biochimica Polonica 70(1): 183-190.
Italics indicate edits from John Frisch March 2026. A full list of updates can be found in the Change Log on the View History page.